Kinetic measurements of one enzymatic reaction
Cochlearia officinalis: tropinone reductase I (EC 1.1.1.206), TR (A7DY56). Source: The functional divergence of short-chain dehydrogenases involved in tropinone reduction (PMID 18221363).
  - reverse direction; rate law Michaelis-Menten; recombinant; pH 6.4, 30 °C; concentration(unknown compound) 0.001 to 0.05 mg/ml, Km(Tropinone) 0.00329 ± 0.000633 M, Vmax 7.9e-07 ± 3.6e-08 katal g^-1, kcat 0.023 s^-1, concentration(Tropinone) 1e-05 to 0.025 M, kcat/Km(Tropinone) 7.3 M^-1 s^-1, concentration(NADPH) 0.0002 M
Datura stramonium: tropinone reductase I (EC 1.1.1.206), TR1 (P50162). Source: Site-directed mutagenesis of putative substrate-binding residues reveals a mechanism controlling the different stereospecificities of two Tropinone Reductases (PMID 10347221).
  - reverse direction; recombinant; pH 7, 28 °C; Km(NADPH) 1.16e-05 ± 4e-06 M, Km(Tropinone) 0.000117 ± 1e-05 M, kcat 25.6 ± 0.9 s^-1
  - reverse direction

Reaction: NADP+ + Tropine <-> H+ + NADPH + Tropinone (SABIO-RK)
Pathways: Biosynthesis of secondary metabolites; Metabolic pathways; Tropane, piperidine and pyridine alkaloid biosynthesis
KEGG Reaction: R02832
MetaNetX Reaction: MNXR147872
Rhea Reaction: 24245
MetaCyc Reaction: TROPINE-DEHYDROGENASE-RXN